RABGAP1
Organism: Homo sapiens
Identifier: Q9Y3P9
Protein name: Rab GTPase-activating protein 1

Regulation collected from pathway and interaction resources:
AR (Androgen receptor) regulates transcription of RABGAP1 [HTRIdb; PMID 20610535]
Binding partners, no direction known: GABARAP [SPIKE; PMID 20562859]; GABARAPL1 [HINT, SPIKE; PMID 20562859, 22354992]; GABARAPL2 [SPIKE; PMID 20562859]; ITGB1 [DOMINO, SPIKE; PMID 12606711]; ITGB3 [DOMINO, SPIKE; PMID 12606711]; ITGB7 [DOMINO, InnateDB, SPIKE; PMID 12606711]

Intercellular roles and location: intracellular, transmembrane, transmembrane predicted